Pathway figure: Cruciferous Vegetables and Human Cancer Risk
Paper: Cruciferous Vegetables and Human Cancer Risk: Epidemiologic Evidence and Mechanistic Basis. Jane V. Higdon, et al. Pharmacol Res. ;55(3):224-236. PMC2737735, Figure 2

Caption: Abbreviations: GST, glutathione S-transferase; γ-TP, γ-glutamyltranspeptidase; CG, cysteinylglycinase; NAT, N-acetyltransferase.
